Aromatic Acid Breakdown in Shigella boydii CDC 3083-94
Subsystem of iSbBS512_1146, a genome-scale metabolic model of Shigella boydii CDC 3083-94. It holds 4 reactions and 8 genes.

reaction | equation | compartment | EC | gene rule | PMID
OPETDC: OPET decarboxylase | 5-Carboxy-2-oxohept-3-enedioate → 2-Hydroxyhepta-2-4-dienedioate + CO2 | cytosol | - | hpaG | -
4H3NPACAM: 4 hydroxy 3 nitrophenylacetate amidase | 4 Hydroxy 3 Nitro Phenylacetic acid + H2O → 4-Hydroxyphenylacetate + Ammonium | cytosol | - | pac | -
PACt1: Phenylacetic acid transport via outer membrane porin | Phenylacetic acid [extracellular space] ⇌ Phenylacetic acid [periplasm] | several | - | phoE or ompF or ompN or ompC | -
3HPAOX: HPA monooxygenase | 3 Hydroxyphenylacetic acid + H+ + NADH + O2 → 3-4-Dihydroxyphenylacetate + H2O + NAD+ | cytosol | 1.14.14.9, 1.14.13.3 | hpaC and hpaB | -